RHEA:21096: 3-dehydroquinate dehydratase (part 2 of 3)

Enzyme classification: EC 4.2.1.10, 3-dehydroquinate dehydratase
Equation: 3-dehydroquinate = 3-dehydroshikimate + H2O
Participants:
- 3-dehydroquinate: CHEBI:32364; formula C7H9O6, charge -1; SMILES O=C1C[C@@](O)(C(=O)[O-])C[C@@H](O)[C@@H]1O
- 3-dehydroshikimate: CHEBI:16630; formula C7H7O5, charge -1; SMILES O=C([O-])C1=CC(=O)[C@@H](O)[C@H](O)C1
- H2O [water]: CHEBI:15377; formula H2O, charge 0; SMILES O
Reaction SMILES (left to right): O=C1C[C@@](O)(C(=O)[O-])C[C@@H](O)[C@@H]1O>>O=C([O-])C1=CC(=O)[C@@H](O)[C@H](O)C1.[H]O[H]
Status: approved, chemically balanced.
Gene Ontology function: GO:0003855 3-dehydroquinate dehydratase activity
Cross-references: M-CSA M0054; M-CSA M0055; EcoCyc 3-DEHYDROQUINATE-DEHYDRATASE-RXN; MetaCyc 3-DEHYDROQUINATE-DEHYDRATASE-RXN; KEGG R03084

- Escherichia coli (strain K12 / MC4100 / BW2952): aroD, 3-dehydroquinate dehydratase (C4ZYF5; by sequence model)
- Escherichia coli (strain SE11): aroD, 3-dehydroquinate dehydratase (B6IBD3; by sequence model)
- Escherichia coli (strain SMS-3-5 / SECEC): aroD, 3-dehydroquinate dehydratase (B1LE43; by sequence model)
- Escherichia coli (strain UTI89 / UPEC): aroD, 3-dehydroquinate dehydratase (Q1RBA3; by sequence model)
- Escherichia coli O127:H6 (strain E2348/69 / EPEC): aroD, 3-dehydroquinate dehydratase (B7US32; by sequence model)
- Escherichia coli O139:H28 (strain E24377A / ETEC): aroD, 3-dehydroquinate dehydratase (A7ZMF8; by sequence model)
- Escherichia coli O157:H7: aroD, 3-dehydroquinate dehydratase (Q8X5X7; by sequence model)
- Escherichia coli O157:H7 (strain EC4115 / EHEC): aroD, 3-dehydroquinate dehydratase (B5YPY0; by sequence model)
- Escherichia coli O17:K52:H18 (strain UMN026 / ExPEC): aroD, 3-dehydroquinate dehydratase (B7N529; by sequence model)
- Escherichia coli O1:K1 / APEC: aroD, 3-dehydroquinate dehydratase (A1ABN0; by sequence model)
- Escherichia coli O45:K1 (strain S88 / ExPEC): aroD, 3-dehydroquinate dehydratase (B7MAQ3; by sequence model)
- Escherichia coli O6:H1 (strain CFT073 / ATCC 700928 / UPEC): aroD, 3-dehydroquinate dehydratase (Q8FH42; by sequence model)
- Escherichia coli O6:K15:H31 (strain 536 / UPEC): aroD, 3-dehydroquinate dehydratase (Q0THD6; by sequence model)
- Escherichia coli O7:K1 (strain IAI39 / ExPEC): aroD, 3-dehydroquinate dehydratase (B7NTU3; by sequence model)
- Escherichia coli O8 (strain IAI1): aroD, 3-dehydroquinate dehydratase (B7M0P9; by sequence model)
- Escherichia coli O81 (strain ED1a): aroD, 3-dehydroquinate dehydratase (B7MVG9; by sequence model)
- Escherichia coli O9:H4 (strain HS): aroD, 3-dehydroquinate dehydratase (A8A0N9; by sequence model)
- Exiguobacterium sp. (strain ATCC BAA-1283 / AT1b): aroQ, 3-dehydroquinate dehydratase (C4L3G2; by sequence model)
- Francisella philomiragia subsp. philomiragia (strain ATCC 25017 / CCUG 19701 / FSC 153 / O#319-036): aroQ, 3-dehydroquinate dehydratase (B0TZ52; by sequence model)
- Francisella tularensis subsp. holarctica (strain FTNF002-00 / FTA): aroQ, 3-dehydroquinate dehydratase (A7NDV1; by sequence model)
- Francisella tularensis subsp. holarctica (strain LVS): aroQ, 3-dehydroquinate dehydratase (Q2A220; by sequence model)
- Francisella tularensis subsp. holarctica (strain OSU18): aroQ, 3-dehydroquinate dehydratase (Q0BKP9; by sequence model)
- Francisella tularensis subsp. mediasiatica (strain FSC147): aroQ, 3-dehydroquinate dehydratase (B2SDP9; by sequence model)
- Francisella tularensis subsp. novicida (strain ATCC 15482 / CCUG 33449 / U112): aroQ, 3-dehydroquinate dehydratase (A0Q5E2; by sequence model)
- Francisella tularensis subsp. tularensis (strain FSC 198): aroQ, 3-dehydroquinate dehydratase (Q14IY5; by sequence model)
- Francisella tularensis subsp. tularensis (strain SCHU S4 / Schu 4): aroQ, 3-dehydroquinate dehydratase (Q5NHI3; by sequence model)
- Francisella tularensis subsp. tularensis (strain WY96-3418): aroQ, 3-dehydroquinate dehydratase (A4IZE9; by sequence model)
- Fusarium vanettenii (strain ATCC MYA-4622 / CBS 123669 / FGSC 9596 / NRRL 45880 / 77-13-4) (Fusarium solani subsp. pisi): NECHADRAFT_47780, Pentafunctional AROM polypeptide (C7YZ74; by sequence model); qutE2, Catabolic 3-dehydroquinase 2 (C7Z622; by sequence model); qutE1, Catabolic 3-dehydroquinase 1 (C7ZKL6; by sequence model)
- Fusobacterium nucleatum subsp. nucleatum (strain ATCC 25586 / DSM 15643 / BCRC 10681 / CIP 101130 / JCM 8532 / KCTC 2640 / LMG 13131 / VPI 4355): aroQ, 3-dehydroquinate dehydratase (Q8RH64; by sequence model)
- Gemmatimonas aurantiaca (strain DSM 14586 / JCM 11422 / NBRC 100505 / T-27): aroQ, 3-dehydroquinate dehydratase (C1A4E4; by sequence model)
- Geobacillus kaustophilus (strain HTA426): aroD, 3-dehydroquinate dehydratase (Q5KY94; by sequence model)
- Geobacillus sp. (strain WCH70): aroD, 3-dehydroquinate dehydratase (C5D2V7; by sequence model)
- Geobacillus thermodenitrificans (strain NG80-2): aroD, 3-dehydroquinate dehydratase (A4IPP2; by sequence model)
- Geobacter metallireducens (strain ATCC 53774 / DSM 7210 / GS-15): aroQ, 3-dehydroquinate dehydratase (Q39X01; by sequence model)
- Geobacter sulfurreducens (strain ATCC 51573 / DSM 12127 / PCA): aroQ, 3-dehydroquinate dehydratase (Q74BL9; by sequence model)
- Geotalea daltonii (strain DSM 22248 / JCM 15807 / FRC-32) (Geobacter daltonii): aroQ, 3-dehydroquinate dehydratase (B9M3I1; by sequence model)
- Geotalea uraniireducens (strain Rf4) (Geobacter uraniireducens): aroQ, 3-dehydroquinate dehydratase (A5GF08; by sequence model)
- Glaesserella parasuis serovar 5 (strain SH0165) (Haemophilus parasuis): aroQ, 3-dehydroquinate dehydratase (B8F6C8; by sequence model)
- Gloeobacter violaceus (strain ATCC 29082 / PCC 7421): aroQ, 3-dehydroquinate dehydratase (Q7NHU3; by sequence model)
- Gloeothece citriformis (strain PCC 7424) (Cyanothece sp. (strain PCC 7424)): aroQ, 3-dehydroquinate dehydratase (B7KFE6; by sequence model)
- Haemophilus ducreyi (strain 35000HP / ATCC 700724): aroQ, 3-dehydroquinate dehydratase (Q7VNC2; by sequence model)
- Haemophilus influenzae (strain 86-028NP): aroQ, 3-dehydroquinate dehydratase (Q4QLT8; by sequence model)
- Haemophilus influenzae (strain ATCC 51907 / DSM 11121 / KW20 / Rd): aroQ, 3-dehydroquinate dehydratase (P43878)
- Haemophilus influenzae (strain PittEE): aroQ, 3-dehydroquinate dehydratase (A5UDA0; by sequence model)
- Haemophilus influenzae (strain PittGG): aroQ, 3-dehydroquinate dehydratase (A5UIB2; by sequence model)
- Hahella chejuensis (strain KCTC 2396): aroQ, 3-dehydroquinate dehydratase (Q2S9M0; by sequence model)
- Halalkalibacterium halodurans (strain ATCC BAA-125 / DSM 18197 / FERM 7344 / JCM 9153 / C-125) (Bacillus halodurans): aroQ, 3-dehydroquinate dehydratase (Q9K949; by sequence model)
- Haloarcula marismortui (strain ATCC 43049 / DSM 3752 / JCM 8966 / VKM B-1809) (Halobacterium marismortui): aroD, 3-dehydroquinate dehydratase (Q5V145; by sequence model)
- Halobacterium salinarum (strain ATCC 29341 / DSM 671 / R1): aroD, 3-dehydroquinate dehydratase (B0R338; by sequence model)
- Halobacterium salinarum (strain ATCC 700922 / JCM 11081 / NRC-1) (Halobacterium halobium): aroD, 3-dehydroquinate dehydratase (Q9HSB4; by sequence model)
- Haloquadratum walsbyi (strain DSM 16790 / HBSQ001): aroD, 3-dehydroquinate dehydratase (Q18DY7; by sequence model)
- Halorhodospira halophila (strain DSM 244 / SL1) (Ectothiorhodospira halophila (strain DSM 244 / SL1)): aroQ, 3-dehydroquinate dehydratase (A1WZI8; by sequence model)
- Halothermothrix orenii (strain H 168 / OCM 544 / DSM 9562): aroQ, 3-dehydroquinate dehydratase (B8D2E3; by sequence model)
- Helicobacter acinonychis (strain Sheeba): aroQ, 3-dehydroquinate dehydratase (Q17WS3; by sequence model)
- Helicobacter hepaticus (strain ATCC 51449 / 3B1): aroQ, 3-dehydroquinate dehydratase (Q7VHM1; by sequence model)
- Helicobacter pylori (strain ATCC 700392 / 26695) (Campylobacter pylori): aroQ, 3-dehydroquinate dehydratase (Q48255)
- Helicobacter pylori (strain DSM 105292 / G27): aroQ, 3-dehydroquinate dehydratase (B5Z6F6; by sequence model)
- Helicobacter pylori (strain HPAG1): aroQ, 3-dehydroquinate dehydratase (Q1CU96; by sequence model)
- Helicobacter pylori (strain J99 / ATCC 700824) (Campylobacter pylori J99): aroQ, 3-dehydroquinate dehydratase (Q9ZM37)
- Helicobacter pylori (strain P12): aroQ, 3-dehydroquinate dehydratase (B6JKY5; by sequence model)
- Helicobacter pylori (strain Shi470): aroQ, 3-dehydroquinate dehydratase (B2USP3; by sequence model)
- Herminiimonas arsenicoxydans: aroQ, 3-dehydroquinate dehydratase (A4G8P1; by sequence model)
- Herpetosiphon aurantiacus (strain ATCC 23779 / DSM 785 / 114-95): aroQ, 3-dehydroquinate dehydratase (A9B3N9; by sequence model)
- Histophilus somni (strain 129Pt) (Haemophilus somnus): aroQ, 3-dehydroquinate dehydratase (Q0I1Y1; by sequence model)
- Histophilus somni (strain 2336) (Haemophilus somnus): aroQ, 3-dehydroquinate dehydratase (B0UV80; by sequence model)
- Histoplasma mississippiense (Darling's disease fungus): HCAG_06699, Pentafunctional AROM polypeptide (A6R8Q8; by sequence model)
- Hydrogenobaculum sp. (strain Y04AAS1): aroD, 3-dehydroquinate dehydratase (B4U701; by sequence model)
- Hydrogenovibrio crunogenus (strain DSM 25203 / XCL-2) (Thiomicrospira crunogena): aroQ, 3-dehydroquinate dehydratase (Q31II2; by sequence model)
- Hyphomonas neptunium (strain ATCC 15444): aroQ, 3-dehydroquinate dehydratase (Q0C000; by sequence model)
- Idiomarina loihiensis (strain ATCC BAA-735 / DSM 15497 / L2-TR): aroQ, 3-dehydroquinate dehydratase (Q5QVU2; by sequence model)
- Ignicoccus hospitalis (strain KIN4/I / DSM 18386 / JCM 14125): aroD, 3-dehydroquinate dehydratase (A8A962; by sequence model)
- Jannaschia sp. (strain CCS1): aroQ, 3-dehydroquinate dehydratase (Q28PZ5; by sequence model)
- Janthinobacterium sp. (strain Marseille) (Minibacterium massiliensis): aroQ, 3-dehydroquinate dehydratase (A6T2B3; by sequence model)
- Kineococcus radiotolerans (strain ATCC BAA-149 / DSM 14245 / SRS30216): aroQ, 3-dehydroquinate dehydratase (A6W6P9; by sequence model)
- Klebsiella pneumoniae subsp. pneumoniae (strain ATCC 700721 / MGH 78578): aroD, 3-dehydroquinate dehydratase (A6T4L2; by sequence model)
- Klebsiella variicola (strain 342) (Klebsiella pneumoniae): aroQ, 3-dehydroquinate dehydratase (B5XNE4; by sequence model); aroD, 3-dehydroquinate dehydratase (B5Y1W9; by sequence model)
- Kluyveromyces lactis (strain ATCC 8585 / CBS 2359 / DSM 70799 / NBRC 1267 / NRRL Y-1140 / WM37) (Yeast) (Candida sphaerica): ARO1, Pentafunctional AROM polypeptide (Q6CJC4; by sequence model)
- Komagataella phaffii (strain GS115 / ATCC 20864) (Yeast) (Pichia pastoris): ARO1, Pentafunctional AROM polypeptide (C4R4R8; by sequence model)
- Laccaria bicolor (strain S238N-H82 / ATCC MYA-4686) (Bicoloured deceiver) (Laccaria laccata var. bicolor): LACBIDRAFT_233717, Pentafunctional AROM polypeptide (B0D6H2; by sequence model)
- Lachancea thermotolerans (strain ATCC 56472 / CBS 6340 / NRRL Y-8284) (Yeast) (Kluyveromyces thermotolerans): ARO1, Pentafunctional AROM polypeptide (C5DN02; by sequence model)
- Lachnoclostridium phytofermentans (strain ATCC 700394 / DSM 18823 / ISDg) (Clostridium phytofermentans): aroQ, 3-dehydroquinate dehydratase (A9KMD8; by sequence model)
- Lachnospira eligens (strain ATCC 27750 / DSM 3376 / VPI C15-48 / C15-B4) (Eubacterium eligens): aroQ, 3-dehydroquinate dehydratase (C4Z158; by sequence model)
- Lactiplantibacillus plantarum (strain ATCC BAA-793 / NCIMB 8826 / WCFS1) (Lactobacillus plantarum): aroD, 3-dehydroquinate dehydratase (Q88SD8; by sequence model)
- Lactococcus lactis subsp. cremoris (strain MG1363): aroD, 3-dehydroquinate dehydratase (A2RJD1; by sequence model)
- Lactococcus lactis subsp. cremoris (strain SK11): aroD, 3-dehydroquinate dehydratase (Q02XM4; by sequence model)
- Lactococcus lactis subsp. lactis (strain IL1403) (Streptococcus lactis): aroD, 3-dehydroquinate dehydratase (Q9CF39; by sequence model)
- Laribacter hongkongensis (strain HLHK9): aroQ, 3-dehydroquinate dehydratase (C1DCV6; by sequence model)
- Latilactobacillus sakei subsp. sakei (strain 23K) (Lactobacillus sakei subsp. sakei): aroD, 3-dehydroquinate dehydratase (Q38X91; by sequence model)
- Legionella pneumophila (strain Corby): aroQ, 3-dehydroquinate dehydratase (A5IHD0; by sequence model)
- Legionella pneumophila (strain Lens): aroQ, 3-dehydroquinate dehydratase (Q5WZ76; by sequence model)
- Legionella pneumophila (strain Paris): aroQ, 3-dehydroquinate dehydratase (Q5X7S5; by sequence model)
- Legionella pneumophila subsp. pneumophila (strain Philadelphia 1 / ATCC 33152 / DSM 7513): aroQ, 3-dehydroquinate dehydratase (Q5ZYA8; by sequence model)
- Leptothrix cholodnii (strain ATCC 51168 / LMG 8142 / SP-6) (Leptothrix discophora (strain SP-6)): aroQ, 3-dehydroquinate dehydratase (B1XX46; by sequence model)
- Listeria innocua serovar 6a (strain ATCC BAA-680 / CLIP 11262): aroD, 3-dehydroquinate dehydratase (Q92EG6; by sequence model)
- Listeria monocytogenes serotype 4a (strain HCC23): aroD, 3-dehydroquinate dehydratase (B8DCI1; by sequence model)
- Listeria monocytogenes serotype 4b (strain CLIP80459): aroD, 3-dehydroquinate dehydratase (C1L005; by sequence model)
- Listeria monocytogenes serotype 4b (strain F2365): aroD, 3-dehydroquinate dehydratase (Q723F8; by sequence model)
- Listeria monocytogenes serovar 1/2a (strain ATCC BAA-679 / EGD-e): aroD, 3-dehydroquinate dehydratase (Q8Y9N4; by sequence model)
- Listeria welshimeri serovar 6b (strain ATCC 35897 / DSM 20650 / CCUG 15529 / CIP 8149 / NCTC 11857 / SLCC 5334 / V8): aroD, 3-dehydroquinate dehydratase (A0AFU8; by sequence model)
- Lodderomyces elongisporus (strain ATCC 11503 / CBS 2605 / JCM 1781 / NBRC 1676 / NRRL YB-4239) (Yeast) (Saccharomyces elongisporus): ARO1-2, Pentafunctional AROM polypeptide 2 (A5H2P4; by sequence model); ARO1-1, Pentafunctional AROM polypeptide 1 (A5H2Q8; by sequence model)
- Malassezia globosa (strain ATCC MYA-4612 / CBS 7966) (Dandruff-associated fungus): MGL_3989, Pentafunctional AROM polypeptide (A8QCB2; by sequence model)
- Mannheimia succiniciproducens (strain KCTC 0769BP / MBEL55E): aroQ, 3-dehydroquinate dehydratase (Q65RL3; by sequence model)
- Maricaulis maris (strain MCS10) (Caulobacter maris): aroQ, 3-dehydroquinate dehydratase (Q0AQ78; by sequence model)
- Marinobacter nauticus (strain ATCC 700491 / DSM 11845 / VT8) (Marinobacter aquaeolei): aroQ, 3-dehydroquinate dehydratase (A1U695; by sequence model)
- Marinomonas sp. (strain MWYL1): aroQ, 3-dehydroquinate dehydratase (A6W284; by sequence model)
- Mesorhizobium japonicum (strain LMG 29417 / CECT 9101 / MAFF 303099) (Mesorhizobium loti (strain MAFF 303099)): aroQ, 3-dehydroquinate dehydratase (Q98NC1; by sequence model)
- Metallosphaera sedula (strain ATCC 51363 / DSM 5348 / JCM 9185 / NBRC 15509 / TH2): aroD, 3-dehydroquinate dehydratase (A4YHV8; by sequence model)
- Methanobrevibacter smithii (strain ATCC 35061 / DSM 861 / OCM 144 / PS): aroD, 3-dehydroquinate dehydratase (A5UJQ8; by sequence model)
- Methanocaldococcus jannaschii (strain ATCC 43067 / DSM 2661 / JAL-1 / JCM 10045 / NBRC 100440) (Methanococcus jannaschii): aroD, 3-dehydroquinate dehydratase (Q58849; by sequence model)
- Methanocella arvoryzae (strain DSM 22066 / NBRC 105507 / MRE50): aroD, 3-dehydroquinate dehydratase (Q0W4B8; by sequence model)
- Methanococcoides burtonii (strain DSM 6242 / NBRC 107633 / OCM 468 / ACE-M): aroD, 3-dehydroquinate dehydratase (Q12UJ8; by sequence model)
- Methanococcus aeolicus (strain ATCC BAA-1280 / DSM 17508 / OCM 812 / Nankai-3): aroD, 3-dehydroquinate dehydratase (A6UTA2; by sequence model)
- Methanococcus maripaludis (strain C5 / ATCC BAA-1333): aroD, 3-dehydroquinate dehydratase (A4FWC6; by sequence model)
- Methanococcus maripaludis (strain C6 / ATCC BAA-1332): aroD, 3-dehydroquinate dehydratase (A9A9R9; by sequence model)
- Methanococcus maripaludis (strain C7 / ATCC BAA-1331): aroD, 3-dehydroquinate dehydratase (A6VGY0; by sequence model)
- Methanococcus maripaludis (strain DSM 14266 / JCM 13030 / NBRC 101832 / S2 / LL): aroD, 3-dehydroquinate dehydratase (Q6LXF7; by sequence model)
- Methanococcus vannielii (strain ATCC 35089 / DSM 1224 / JCM 13029 / OCM 148 / SB): aroD, 3-dehydroquinate dehydratase (A6UQ39; by sequence model)
- Methanoculleus marisnigri (strain ATCC 35101 / DSM 1498 / JR1): aroD, 3-dehydroquinate dehydratase (A3CV25; by sequence model)
- Methanopyrus kandleri (strain AV19 / DSM 6324 / JCM 9639 / NBRC 100938): aroD, 3-dehydroquinate dehydratase (Q8TY76; by sequence model)
- Methanoregula boonei (strain DSM 21154 / JCM 14090 / 6A8): aroD, 3-dehydroquinate dehydratase (A7I8M6; by sequence model)
- Methanosarcina acetivorans (strain ATCC 35395 / DSM 2834 / JCM 12185 / C2A): aroD, 3-dehydroquinate dehydratase (Q8THC4; by sequence model)
- Methanosarcina barkeri (strain Fusaro / DSM 804): aroD, 3-dehydroquinate dehydratase (Q46DZ7; by sequence model)
- Methanosarcina mazei (strain ATCC BAA-159 / DSM 3647 / Goe1 / Go1 / JCM 11833 / OCM 88) (Methanosarcina frisia): aroD, 3-dehydroquinate dehydratase (Q8PXE7; by sequence model)
- Methanosphaera stadtmanae (strain ATCC 43021 / DSM 3091 / JCM 11832 / MCB-3): aroD, 3-dehydroquinate dehydratase (Q2NGS8; by sequence model)
- Methanospirillum hungatei JF-1 (strain ATCC 27890 / DSM 864 / NBRC 100397 / JF-1): aroD, 3-dehydroquinate dehydratase (Q2FQV3; by sequence model)
- Methanothermobacter thermautotrophicus (strain ATCC 29096 / DSM 1053 / JCM 10044 / NBRC 100330 / Delta H) (Methanobacterium thermoautotrophicum): aroD, 3-dehydroquinate dehydratase (O26666; by sequence model)
- Methanothrix thermoacetophila (strain DSM 6194 / JCM 14653 / NBRC 101360 / PT) (Methanosaeta thermophila): aroD, 3-dehydroquinate dehydratase (A0B6K7; by sequence model)
- Methylobacterium radiotolerans (strain ATCC 27329 / DSM 1819 / JCM 2831 / NBRC 15690 / NCIMB 10815 / 0-1): aroQ, 3-dehydroquinate dehydratase (B1LXE5; by sequence model)
- Methylococcus capsulatus (strain ATCC 33009 / NCIMB 11132 / Bath): aroQ, 3-dehydroquinate dehydratase (Q60A28; by sequence model)
- Meyerozyma guilliermondii (strain ATCC 6260 / CBS 566 / DSM 6381 / JCM 1539 / NBRC 10279 / NRRL Y-324) (Yeast) (Candida guilliermondii): DQD1, Catabolic 3-dehydroquinase (A5DAY6; by sequence model)
- Moorella thermoacetica (strain ATCC 39073 / JCM 9320): aroQ, 3-dehydroquinate dehydratase (Q2RI90; by sequence model)
- Mycobacterium avium (strain 104): aroQ, 3-dehydroquinate dehydratase (A0QI58; by sequence model)
- Mycobacterium bovis (strain ATCC BAA-935 / AF2122/97): aroQ, 3-dehydroquinate dehydratase (P0A4Z7)
- Mycobacterium bovis (strain BCG / Pasteur 1173P2): aroQ, 3-dehydroquinate dehydratase (A1KLN4; by sequence model)
- Mycobacterium bovis (strain BCG / Tokyo 172 / ATCC 35737 / TMC 1019): aroQ, 3-dehydroquinate dehydratase (C1AF05; by sequence model)
- Mycobacterium leprae (strain Br4923): aroQ, 3-dehydroquinate dehydratase (B8ZUK3; by sequence model)
- Mycobacterium leprae (strain TN): aroQ, 3-dehydroquinate dehydratase (Q9CCS3)
- Mycobacterium tuberculosis (strain ATCC 25177 / H37Ra): aroQ, 3-dehydroquinate dehydratase (A5U5N6; by sequence model)
- Mycobacterium tuberculosis (strain ATCC 25618 / H37Rv): aroQ, 3-dehydroquinate dehydratase (P9WPX7)
- Mycobacterium tuberculosis (strain CDC 1551 / Oshkosh): aroQ, 3-dehydroquinate dehydratase (P9WPX6)
- Mycobacteroides abscessus (strain ATCC 19977 / DSM 44196 / CCUG 20993 / CIP 104536 / JCM 13569 / NCTC 13031 / TMC 1543 / L948) (Mycobacterium abscessus): aroQ, 3-dehydroquinate dehydratase (B1MCE8; by sequence model)
- Mycolicibacterium paratuberculosis (strain ATCC BAA-968 / K-10) (Mycobacterium paratuberculosis): aroQ, 3-dehydroquinate dehydratase (Q741J6; by sequence model)
- Mycosarcoma maydis (Corn smut fungus) (Ustilago maydis): UMAG_03607, Pentafunctional AROM polypeptide (Q4P8F6; by sequence model); UMAG_00053, Catabolic 3-dehydroquinase (Q4PIL0; by sequence model)
- Nautilia profundicola (strain ATCC BAA-1463 / DSM 18972 / AmH): aroQ, 3-dehydroquinate dehydratase (B9L5V9; by sequence model)
- Neisseria gonorrhoeae (strain ATCC 700825 / FA 1090): aroD, 3-dehydroquinate dehydratase (Q5F8N0; by sequence model)
- Neisseria gonorrhoeae (strain NCCP11945): aroD, 3-dehydroquinate dehydratase (B4RLX9; by sequence model)
- Neisseria meningitidis serogroup A / serotype 4A (strain DSM 15465 / Z2491): aroD, 3-dehydroquinate dehydratase (Q9JTR9; by sequence model)
- Neisseria meningitidis serogroup B (strain ATCC BAA-335 / MC58): aroD, 3-dehydroquinate dehydratase (Q9JYT0; by sequence model)
- Neisseria meningitidis serogroup C / serotype 2a (strain ATCC 700532 / DSM 15464 / FAM18): aroD, 3-dehydroquinate dehydratase (A1KUQ1; by sequence model)
- Neurospora africana: qa-2, Catabolic 3-dehydroquinase (Q58HK4; by sequence model)
- Nitratiruptor sp. (strain SB155-2): aroQ, 3-dehydroquinate dehydratase (A6Q235; by sequence model)
- Nitrobacter hamburgensis (strain DSM 10229 / NCIMB 13809 / X14): aroQ, 3-dehydroquinate dehydratase (Q1QLB8; by sequence model)
- Nitrobacter winogradskyi (strain ATCC 25391 / DSM 10237 / CIP 104748 / NCIMB 11846 / Nb-255): aroQ, 3-dehydroquinate dehydratase (Q3SRS9; by sequence model)
- Nitrosococcus oceani (strain ATCC 19707 / BCRC 17464 / JCM 30415 / NCIMB 11848 / C-107): aroQ, 3-dehydroquinate dehydratase (Q3JC85; by sequence model)
- Nitrosomonas europaea (strain ATCC 19718 / CIP 103999 / KCTC 2705 / NBRC 14298): aroQ, 3-dehydroquinate dehydratase (Q82WL9; by sequence model)
- Nitrosomonas eutropha (strain DSM 101675 / C91 / Nm57): aroQ, 3-dehydroquinate dehydratase (Q0AEU9; by sequence model)
- Nostoc sp. (strain PCC 7120 / SAG 25.82 / UTEX 2576): aroQ, 3-dehydroquinate dehydratase (Q8YTE0; by sequence model)
- Paracoccidioides brasiliensis (strain Pb03): PABG_02447, Pentafunctional AROM polypeptide (C0S433; by sequence model)
- Paracoccidioides brasiliensis (strain Pb18): PADG_00875, Pentafunctional AROM polypeptide (C1FYJ9; by sequence model)
- Paracoccidioides lutzii (strain ATCC MYA-826 / Pb01) (Paracoccidioides brasiliensis): PAAG_07102, Pentafunctional AROM polypeptide (C1H8L1; by sequence model)
- Parastagonospora nodorum (strain SN15 / ATCC MYA-4574 / FGSC 10173) (Glume blotch fungus) (Phaeosphaeria nodorum): qutE, Catabolic 3-dehydroquinase (Q0U9X3; by sequence model); SNOG_01444, Pentafunctional AROM polypeptide (Q0V3H0; by sequence model)
- Parasynechococcus marenigrum (strain WH8102): aroQ, 3-dehydroquinate dehydratase (Q7U4X5; by sequence model)
- Pasteurella multocida (strain Pm70): aroQ, 3-dehydroquinate dehydratase (P57903)
- Pectobacterium atrosepticum (strain SCRI 1043 / ATCC BAA-672) (Erwinia carotovora subsp. atroseptica): aroQ, 3-dehydroquinate dehydratase (Q6DAJ1; by sequence model)
- Pectobacterium carotovorum subsp. carotovorum (strain PC1): aroQ, 3-dehydroquinate dehydratase (C6DIK5; by sequence model)
- Pelobacter propionicus (strain DSM 2379 / NBRC 103807 / OttBd1): aroQ, 3-dehydroquinate dehydratase (A1ARJ7; by sequence model)
- Pelodictyon phaeoclathratiforme (strain DSM 5477 / BU-1): aroQ, 3-dehydroquinate dehydratase (B4SGR9; by sequence model)
- Pelotomaculum thermopropionicum (strain DSM 13744 / JCM 10971 / SI): aroQ, 3-dehydroquinate dehydratase (A5D337; by sequence model)
- Penicillium rubens (strain ATCC 28089 / DSM 1075 / NRRL 1951 / Wisconsin 54-1255) (Penicillium chrysogenum): qutE, Catabolic 3-dehydroquinase (B6H4C6; by sequence model); aroM, Pentafunctional AROM polypeptide (B6HAA7; by sequence model)
- Phenylobacterium zucineum (strain HLK1): aroQ, 3-dehydroquinate dehydratase (B4RCS3; by sequence model)
- Photobacterium profundum (strain SS9): aroQ, 3-dehydroquinate dehydratase (Q6LLZ0; by sequence model)
- Photorhabdus laumondii subsp. laumondii (strain DSM 15139 / CIP 105565 / TT01) (Photorhabdus luminescens subsp. laumondii): aroQ, 3-dehydroquinate dehydratase (Q7N030; by sequence model)
- Pneumocystis carinii: arom, Pentafunctional AROM polypeptide (Q12659; by sequence model)
- Podospora anserina (strain S / ATCC MYA-4624 / DSM 980 / FGSC 10383) (Pleurage anserina): Pa_6_5280, Pentafunctional AROM polypeptide (B2B223; by sequence model); qutE, Catabolic 3-dehydroquinase (Q86ZM3; by sequence model)
- Polynucleobacter asymbioticus (strain DSM 18221 / CIP 109841 / QLW-P1DMWA-1) (Polynucleobacter necessarius subsp. asymbioticus): aroQ, 3-dehydroquinate dehydratase (A4SVB8; by sequence model)
- Polynucleobacter necessarius subsp. necessarius (strain STIR1): aroQ, 3-dehydroquinate dehydratase (B1XT51; by sequence model)
- Prochlorococcus marinus (strain AS9601): aroQ, 3-dehydroquinate dehydratase (A2BPL5; by sequence model)
- Prochlorococcus marinus (strain MIT 9211): aroQ, 3-dehydroquinate dehydratase (A9BE04; by sequence model)
- Prochlorococcus marinus (strain MIT 9215): aroQ, 3-dehydroquinate dehydratase (A8G399; by sequence model)
- Prochlorococcus marinus (strain MIT 9301): aroQ, 3-dehydroquinate dehydratase (A3PBA5; by sequence model)
- Prochlorococcus marinus (strain MIT 9313): aroQ, 3-dehydroquinate dehydratase (Q7V8X7; by sequence model)
- Prochlorococcus marinus (strain MIT 9515): aroQ, 3-dehydroquinate dehydratase (A2BV47; by sequence model)
- Prochlorococcus marinus (strain NATL1A): aroQ, 3-dehydroquinate dehydratase (A2C0J2; by sequence model)
- Prochlorococcus marinus (strain NATL2A): aroQ, 3-dehydroquinate dehydratase (Q46H25; by sequence model)
- Prochlorococcus marinus (strain SARG / CCMP1375 / SS120): aroQ, 3-dehydroquinate dehydratase (Q7VDJ2; by sequence model)
- Prochlorococcus marinus subsp. pastoris (strain CCMP1986 / NIES-2087 / MED4): aroQ, 3-dehydroquinate dehydratase (Q7V2S9; by sequence model)
- Proteus mirabilis (strain HI4320): aroQ, 3-dehydroquinate dehydratase (B4EX28; by sequence model)
- Pseudoalteromonas translucida (strain TAC 125): aroQ, 3-dehydroquinate dehydratase (Q3IDT2; by sequence model)
- Pseudomonas aeruginosa (strain ATCC 15692 / DSM 22644 / CIP 104116 / JCM 14847 / LMG 12228 / 1C / PRS 101 / PAO1): aroQ1, 3-dehydroquinate dehydratase 1 (O30557); aroQ2, 3-dehydroquinate dehydratase 2 (Q9I6P3)
- Pseudomonas putida (strain ATCC 47054 / DSM 6125 / CFBP 8728 / NCIMB 11950 / KT2440): aroQ2, 3-dehydroquinate dehydratase 2 (Q88K84); aroQ1, 3-dehydroquinate dehydratase 1 (Q88QD4)
- Pseudomonas savastanoi pv. phaseolicola (strain 1448A / Race 6) (Pseudomonas syringae pv. phaseolicola (strain 1448A / Race 6)): aroQ, 3-dehydroquinate dehydratase (Q48DI3; by sequence model)
- Pseudomonas syringae pv. syringae (strain B728a): aroQ, 3-dehydroquinate dehydratase (Q4ZN43; by sequence model)
